3-Dimethylallyl-beta-hydroxy-L-tyrosyl-[pcp] (cpd13431) in ModelSEED biochemistry

formula C14H19NO3RS, charge 1, mass 281.0; SMILES *SC(=O)[C@@H]([NH3+])C(O)c1ccc(O)c(CC=C(C)C)c1

KEGG C12460

Formed in:
- beta-Hydroxy-L-tyrosyl-[pcp] <=> 3-Dimethylallyl-beta-hydroxy-L-tyrosyl-[pcp] (rxn07161)
Consumed in:
- 3-Dimethylallyl-beta-hydroxy-L-tyrosyl-[pcp] <=> 3-Dimethylallyl-4-hydroxybenzaldehyde (rxn07162)